EC 2.4.1.25: 4-alpha-glucanotransferase (BRENDA) (part 9 of 9)
Reaction: Transfers a segment of a (1->4)-alpha-D-glucan to a new position in an acceptor, which may be glucose or a (1->4)-alpha-D-glucan

Protein in Daucus carota: carrot [Lin 1988, Kakefuda 1989]
Substrates and products in Daucus carota: glucose is the major product of the D-enzyme reaction [Lin 1988]; starch + glucose -> maltotriose + ? [Lin 1988]
Source tissue in Daucus carota: root [Lin 1988, Kakefuda 1989]
pH optimum in Daucus carota: 5.5 [Lin 1988, Kakefuda 1989]

Protein in Spinacia oleracea: spinach [Lin 1988, Kakefuda 1989]
Substrates and products in Spinacia oleracea: glucose is the major product of the D-enzyme reaction [Lin 1988]; starch + glucose -> maltotriose + ? [Lin 1988]
Localisation in Spinacia oleracea: chloroplast [Kakefuda 1989]
Source tissue in Spinacia oleracea: leaf [Lin 1988, Kakefuda 1989]

Protein in Ipomoea batatas: sweet potato [Toshihiko 1991]
Substrates and products in Ipomoea batatas: maltotriose + maltotriose -> maltopentaose + D-glucose [Toshihiko 1991]
Inhibitors (-) in Ipomoea batatas: Ag+ [Toshihiko 1991]; Hg2+ [Toshihiko 1991]
KM in Ipomoea batatas: 7.3 mM for maltotriose [Toshihiko 1991]

Protein in Clostridium butyricum: NCIMB 7423 [Goda 1997, Terada 1999]; studied in [Przylas 2000, Roujeinikova 2002]; malQ (Q59266) [Wattebled 2003]
Substrates and products in Clostridium butyricum: glucose, maltose and maltotriose can act as acceptor, only maltotriose can act as donor [Goda 1997]
Cloning in Clostridium butyricum: gene MalQ cloned and expressed in Escherichia coli [Goda 1997]

Protein in Streptococcus mutans: studied in [Medda 1984]
Substrates and products in Streptococcus mutans: maltose + maltose <=> maltotriose + glucose [Medda 1984]
Purification in Streptococcus mutans: partially [Medda 1984]

Protein in Vicia faba: broad bean, L.major [Lin 1988]
Substrates and products in Vicia faba: glucose is the major product of the D-enzyme reaction [Lin 1988]
Source tissue in Vicia faba: tuber [Lin 1988]

Protein in Zea mays: sweet corn [Kakefuda 1989]; maize [Colleoni 1999a, Wattebled 2003]
Source tissue in Zea mays: kernel [Kakefuda 1989, Wattebled 2003]

Protein in Streptococcus pneumoniae: studied in [Goda 1997, Terada 1999]; malC (P0A4N1) [Wattebled 2003]
Substrates and products in Streptococcus pneumoniae: acts in concert with EC 2.4.1.1 [Goda 1997, Wattebled 2003]

Protein in Dictyoglomus thermophilum: studied in [Jeon 1997, Tachibana 1997, Roujeinikova 2002, Imamura 2003]
Natural substrates and products in Dictyoglomus thermophilum: maltopentaose + maltopentaose -> maltooligosaccharides (metabolism of starch in the bacterium) [Tachibana 1997]
Cloning in Dictyoglomus thermophilum: gene cloned an sequenced [Jeon 1997]

Protein in Chlamydomonas reinhardtii 137C: studied in [Colleoni 1999a, Wattebled 2003]
Substrates and products in Chlamydomonas reinhardtii 137C: maltotriose + maltotriose -> D-glucose + maltooligosaccharides [Colleoni 1999a]; linear maltooligosaccharides + starch <=> ? [Wattebled 2003]

Protein in Gallus gallus: chicken [Nakayama 2000]
Source tissue in Gallus gallus: muscle (skeletal muscle) [Nakayama 2000]; muscle (pectoralis muscle) [Nakayama 2000]

Protein in Thermus aquaticus YT-1: studied in [Park 2007b]
Substrates and products in Thermus aquaticus YT-1: amylose -> ? [Park 2007b]; TAalphaGT catalyzes the transfer of glucose units from one 1,4-alpha-glucan to another and requires at least maltose units for the disproportionation reaction [Park 2007b]

Protein in Parageobacillus galactosidasius DSM 18751: A0A226QRS7 (cf. EC 3.2.1.133) [Wu 2021]
Substrates and products in Parageobacillus galactosidasius DSM 18751: beta-cyclodextrin + mangiferin -> glucosyl-alpha-(1->6)-mangiferin + maltosyl-alpha-(1->6)-mangiferin [Wu 2021]; beta-cyclodextrin + puerarin -> ? [Wu 2021]

Protein in Escherichia coli K12: malQ (P15977) [Marecek 2021, Leoni 2021, Krusong 2022]
Substrates and products in Escherichia coli K12: maltose, maltotriose, maltotetraose, and beta-cyclodextrin substrate binding enzyme structures, analysis and docking, overview [Marecek 2021]; amylomaltases (4-alpha-glucanotransferases) are enzymes which can perform a double-step catalytic process, resulting in a transglycosylation reaction. They hydrolyse glucosidic bonds of alpha-1,4'-D-glucans and transfer the glucan portion with the newly available anomeric carbon to the 4'-position of an alpha-1,4'-D-glucan acceptor. The intramolecular reaction produces a cyclic alpha-1,4'-glucan [Leoni 2021]

Protein in Bacillus amyloliquefaciens: studied in [Pazur 1968]
Substrates and products in Bacillus amyloliquefaciens: maltopentaose + maltopentaose -> new oligosaccharides [Pazur 1968]

Protein in Bacillus subtilis: studied in [Pazur 1968, Palmer 1976, Schmidt 1979, Kakefuda 1989]
Substrates and products in Bacillus subtilis: maltopentaose + maltopentaose -> new oligosaccharides [Pazur 1968]

Protein in Streptococcus equinus: studied in [Palmer 1976]
Natural substrates and products in Streptococcus equinus: maltodextrin + maltose -> maltooligosaccharides (catabolic processing of glycogen and maltodextrins) [Palmer 1976]

Protein in Streptococcus mitis: studied in [Palmer 1976, Jeon 1997]
Natural substrates and products in Streptococcus mitis: maltodextrin + maltose -> maltooligosaccharides (catabolic processing of glycogen and maltodextrins) [Palmer 1976]

Protein in Bos taurus: bovine [Kakefuda 1989]
Source tissue in Bos taurus: blood [Kakefuda 1989]

Protein in Vigna radiata var. radiata: studied in [Kakefuda 1989]
Substrates and products in Vigna radiata var. radiata: cannot use maltose or cyclohexaamylose as a substrate [Kakefuda 1989]

Protein in Clostridium butyricum NCIMB 7423: NCIMB 7423 [Goda 1997, Terada 1999]
Substrates and products in Clostridium butyricum NCIMB 7423: glucose, maltose and maltotriose can act as acceptor, only maltotriose can act as donor [Goda 1997]

Protein in Oryza sativa: studied in [Colleoni 1999a, Wattebled 2003]
Substrates and products in Oryza sativa: glucose is the major product of the D-enzyme reaction [Wattebled 2003]

Protein in Haemophilus influenzae: studied in [Terada 1999, Przylas 2000, Roujeinikova 2002]
Cloning in Haemophilus influenzae: genes for amylomaltase are part of the glycogen operon [Przylas 2000]

Protein in Mycobacterium tuberculosis: studied in [Terada 1999]
Cloning in Mycobacterium tuberculosis: putative gene identified in the genome [Terada 1999]

Protein in Squalus acanthias: dogfish [Nakayama 2000]
Source tissue in Squalus acanthias: muscle (skeletal muscle) [Nakayama 2000]

Protein in Thermococcus kodakarensis: studied in [Imamura 2003]
Substrates and products in Thermococcus kodakarensis: amylose + maltopentaose -> cyclic alpha-1,4-glucan [Imamura 2003]

Protein in Pelotomaculum thermopropionicum DSM 13744 / Pelotomaculum thermopropionicum JCM 10971 / Pelotomaculum thermopropionicum SI: MalQ (A5D1W1) [Marecek 2021]
Substrates and products in Pelotomaculum thermopropionicum DSM 13744 / Pelotomaculum thermopropionicum JCM 10971 / Pelotomaculum thermopropionicum SI: maltose, maltotriose, maltotetraose, and beta-cyclodextrin substrate binding enzyme structures, analysis and docking, overview [Marecek 2021]

Protein in Acidothermus cellulolyticus 11B / Acidothermus cellulolyticus ATCC 43068 / Acidothermus cellulolyticus DSM 8971: Acel_1601 (A0LVB3) [Leoni 2021, Krusong 2022]
Substrates and products in Acidothermus cellulolyticus 11B / Acidothermus cellulolyticus ATCC 43068 / Acidothermus cellulolyticus DSM 8971: amylomaltases (4-alpha-glucanotransferases) are enzymes which can perform a double-step catalytic process, resulting in a transglycosylation reaction. They hydrolyse glucosidic bonds of alpha-1,4'-D-glucans and transfer the glucan portion with the newly available anomeric carbon to the 4'-position of an alpha-1,4'-D-glucan acceptor. The intramolecular reaction produces a cyclic alpha-1,4'-glucan [Leoni 2021]

Protein in Deinococcus geothermalis AG-3a / Deinococcus geothermalis CIP 105573 / Deinococcus geothermalis DSM 11300: Dgeo_0667 (Q1J0L5) [Leoni 2021]
Substrates and products in Deinococcus geothermalis AG-3a / Deinococcus geothermalis CIP 105573 / Deinococcus geothermalis DSM 11300: amylomaltases (4-alpha-glucanotransferases) are enzymes which can perform a double-step catalytic process, resulting in a transglycosylation reaction. They hydrolyse glucosidic bonds of alpha-1,4'-D-glucans and transfer the glucan portion with the newly available anomeric carbon to the 4'-position of an alpha-1,4'-D-glucan acceptor. The intramolecular reaction produces a cyclic alpha-1,4'-glucan. Synthesis of cycloamyloses (CAs) of small dimensions (DP of 5 and 7) is described for amylomaltase from the thermophilic bacterium Deinococcus geothermalis using as substrate the debranched products of amylomaize, instead of the usually used potato amylose or rice amylose [Leoni 2021]

Protein in Pyrobaculum aerophilum ATCC 51768 / Pyrobaculum aerophilum CIP 104966 / Pyrobaculum aerophilum DSM 7523 / Pyrobaculum aerophilum JCM 9630 / Pyrobaculum aerophilum NBRC 100827: PAE1209 (Q8ZXM0) [Leoni 2021, Krusong 2022]
Substrates and products in Pyrobaculum aerophilum ATCC 51768 / Pyrobaculum aerophilum CIP 104966 / Pyrobaculum aerophilum DSM 7523 / Pyrobaculum aerophilum JCM 9630 / Pyrobaculum aerophilum NBRC 100827: amylomaltases (4-alpha-glucanotransferases) are enzymes which can perform a double-step catalytic process, resulting in a transglycosylation reaction. They hydrolyse glucosidic bonds of alpha-1,4'-D-glucans and transfer the glucan portion with the newly available anomeric carbon to the 4'-position of an alpha-1,4'-D-glucan acceptor. The intramolecular reaction produces a cyclic alpha-1,4'-glucan. Kinetic values indicate the maximum efficiency (kcat/Km) for maltotriose, with decreasing values for the other substrates as their length increase [Leoni 2021]

Protein in Pyrobaculum calidifontis DSM 21063 / Pyrobaculum calidifontis JCM 11548 / Pyrobaculum calidifontis VA1: Pcal_0768 (A3MU77) [Leoni 2021, Mehboob 2020, Krusong 2022]
Substrates and products in Pyrobaculum calidifontis DSM 21063 / Pyrobaculum calidifontis JCM 11548 / Pyrobaculum calidifontis VA1: amylomaltases (4-alpha-glucanotransferases) are enzymes which can perform a double-step catalytic process, resulting in a transglycosylation reaction. They hydrolyse glucosidic bonds of alpha-1,4'-D-glucans and transfer the glucan portion with the newly available anomeric carbon to the 4'-position of an alpha-1,4'-D-glucan acceptor. The intramolecular reaction produces a cyclic alpha-1,4'-glucan [Leoni 2021]

Protein in Thermoproteus uzoniensis 768-20: TUZN_0346 (F2L2Q5) [Leoni 2021]
Substrates and products in Thermoproteus uzoniensis 768-20: amylomaltases (4-alpha-glucanotransferases) are enzymes which can perform a double-step catalytic process, resulting in a transglycosylation reaction. They hydrolyse glucosidic bonds of alpha-1,4'-D-glucans and transfer the glucan portion with the newly available anomeric carbon to the 4'-position of an alpha-1,4'-D-glucan acceptor. The intramolecular reaction produces a cyclic alpha-1,4'-glucan [Leoni 2021]

Protein in Thermus thermophilus AT-62: malQ (O87172) [Leoni 2021]
Substrates and products in Thermus thermophilus AT-62: amylomaltases (4-alpha-glucanotransferases) are enzymes which can perform a double-step catalytic process, resulting in a transglycosylation reaction. They hydrolyse glucosidic bonds of alpha-1,4'-D-glucans and transfer the glucan portion with the newly available anomeric carbon to the 4'-position of an alpha-1,4'-D-glucan acceptor. The intramolecular reaction produces a cyclic alpha-1,4'-glucan. Maltotetraose and maltopentaose are the most effective substrates for the Thermus thermophilus enzyme [Leoni 2021]

Protein in Thermus thermophilus ATCC 27634 / Thermus thermophilus DSM 579: TTHA1261 (Q5SIV3) [Leoni 2021]
Substrates and products in Thermus thermophilus ATCC 27634 / Thermus thermophilus DSM 579: amylomaltases (4-alpha-glucanotransferases) are enzymes which can perform a double-step catalytic process, resulting in a transglycosylation reaction. They hydrolyse glucosidic bonds of alpha-1,4'-D-glucans and transfer the glucan portion with the newly available anomeric carbon to the 4'-position of an alpha-1,4'-D-glucan acceptor. The intramolecular reaction produces a cyclic alpha-1,4'-glucan. Maltotetraose and maltopentaose are the most effective substrates for the Thermus thermophilus enzyme [Leoni 2021]

Protein in Manihot esculenta Crantz: A0A2C9VJ68 (cv. AM560-2, Jatropha manihot) [Krusong 2022]
Substrates and products in Manihot esculenta Crantz: the enzyme produces oligosaccharides with degree of polymerization (DP) of DP22 to over DP60 from potato amylose [Krusong 2022]

Protein in Streptococcus agalactiae YZ1605: A0A0E1EIJ0 [Krusong 2022]
Substrates and products in Streptococcus agalactiae YZ1605: the enzyme produces oligosaccharides with degree of polymerization (DP) of DP22-DP50 from pea starch [Krusong 2022]

Protein in Thermus aquaticus ATCC 33923: Q6JHX9 [Krusong 2022]
Substrates and products in Thermus aquaticus ATCC 33923: the enzyme produces oligosaccharides with degree of polymerization (DP) of DP22 to over DP60 from synthetic amylose [Krusong 2022]

Protein in Streptococcus sp.: studied in [Schmidt 1979]

Protein in Chlamydia psittaci: studied in [Terada 1999]

Protein in Hordeum vulgare: barley [Terada 1999]

Protein in Chlamydia pneumoniae: studied in [Przylas 2000]

Protein in Thermococcus litoralis DSM 5473: jgt (O32462) [Imamura 2003]

Protein in Saccharophagus degradans ATCC 43961 / Saccharophagus degradans DSM 17024: Sde_0986 (Q21M31) [Krusong 2022]

References:
[Pazur 1968] Pazur, J.H.; Okada, S. The isolation and mode of action of a bacterial glucanosyltransferase (1968), J. Biol. Chem., 243, 4732-4738.
[Palmer 1976] Palmer, T.N.; Ryman, B.; Whelan, W.J. The action pattern of amylomaltase from Escherichia coli (1976), Eur. J. Biochem., 69, 105-115.
[Schmidt 1979] Schmidt, J.; John, M. Starch metabolism in Pseudomonas stutzeri. II. Purification and properties of a dextrin glycosyl-transferase (D-enzyme) and amylomaltase (1979), Biochim. Biophys. Acta, 566, 100-114.
[Medda 1984] Medda, S.; Smith, E.E. A radioisotope method for assays of amylomaltase and D-enzyme (1984), Anal. Biochem., 138, 354-359.
[Lin 1988] Lin, T.P.; Preiss, J. Characterization of D-enzyme (4-alpha-glucanotransferase) in Arabidopsis leaf (1988), Plant Physiol., 86, 260-265.
[Kakefuda 1989] Kakefuda, G.; Duke, S.H. Characterization of pea chloroplast D-enzyme (4-alpha-D-glucanotransferase) (1989), Plant Physiol., 91, 136-143.
[Toshihiko 1991] Toshihiko, S.; Shinji, S.; Shigeo, F.; Tomonori, N. Analysis of the characteristic action of D-enzyme from sweet potato in terms of subsite theory (1991), Carbohydr. Res., 212, 201-212.
[Goda 1997] Goda, S.K.; Eissa, O.; Akhtar, M.; Minton, N.P. Molecular analysis of a Clostridium butyricum NCIMB 7423 gene encoding 4-alpha-glucanotransferase and characterization of the recombinant enzyme produced in Escherichia coli (1997), Microbiology, 143, 3287-3294.
[Jeon 1997] Jeon, B.S.; Taguchi, H.; Sakai, H.; Ohshima, T.; Wakagi, T.; Matsuzawa, H. 4-alpha-glucanotransferase from the hyperthermophilic archaeon Thermococcus litoralis. Enzyme purification and characterization, and gene cloning, sequencing and expression in Escherichia coli (1997), Eur. J. Biochem., 248, 171-178.
[Tachibana 1997] Tachibana, Y.; Fujiwara, S.; Takagi, M.; Imanaka, T. Cloning and expression of the 4-alpha-glucanotransferase gene from the hyperthermophilic archaeon Pyrococcus sp. KOD1, and characterization of the enzyme (1997), J. Ferment. Bioeng., 83, 540-548.
[Colleoni 1999a] Colleoni, C.; Dauvillee, D.; Mouille, G.; Buleon, A.; Gallant, D.; Bouchet, B.; Morell, M.; Samuel, M.; Delrue, B.; d'Hulst, C.; Bliard, C.; Nuzillard, J.M.; Ball, S. Genetic and biochemical evidence for the involvement of alpha-1,4 glucanotransferases in amylopectin synthesis (1999), Plant Physiol., 120, 993-1003.
[Terada 1999] Terada, Y.; Fujii, K.; Takaha, T.; Okada, S. Thermus aquaticus ATCC 33923 amylomaltase gene cloning and expression and enzyme characterization: production of cycloamylose (1999), Appl. Environ. Microbiol., 65, 910-915.
[Nakayama 2000] Nakayama, A.; Yamamoto, K.; Tabata, S. High expression of glycogen-debranching enzyme in Escherichia coli and its competent purification method (2000), Protein Expr. Purif., 19, 298-303.
[Przylas 2000] Przylas, I.; Tomoo, K.; Terada, Y.; Takaha, T.; Fujii, K.; Saenger, W.; Strater, N. Crystal structure of amylomaltase from Thermus aquaticus, a glycosyltransferase catalyzing the production of large cyclic glucans (2000), J. Mol. Biol., 296, 873-886.
[Roujeinikova 2002] Roujeinikova, A.; Raasch, C.; Sedelnikova, S.; Liebl, W.; Rice, D.W. Crystal structure of Thermotoga maritima 4-alpha-glucanotransferase and its acarbose complex: Implications for substrate specificity and catalysis (2002), J. Mol. Biol., 321, 149-162.
[Imamura 2003] Imamura, H.; Fushinobu, S.; Yamamoto, M.; Kumasaka, T.; Jeon, B.S.; Wakagi, T.; Matsuzawa, H. Crystal structures of 4-alpha-glucanotransferase from Thermococcus litoralis and its complex with an inhibitor (2003), J. Biol. Chem., 278, 19378-19386.
[Wattebled 2003] Wattebled, F.; Ral, J.P.; Dauvillee, D.; Myers, A.M.; James, M.G.; Schlichting, R.; Giersch, C.; Ball, S.G.; D'Hulst, C. STA11, a Chlamydomonas reinhardtii locus required for normal starch granule biogenesis, encodes disproportionating enzyme. Further evidence for a function of alpha-1,4 glucanotransferases during starch granule biosynthesis in green algae (2003), Plant Physiol., 132, 137-145.
[Park 2007b] Park, J.; Kim, H.; Kim, Y.; Cha, H.; Kim, Y.; Kim, T.; Kim, Y.; Park, K. The action mode of Thermus aquaticus YT-1 4-?-glucanotransferase and its chimeric enzymes introduced with starch-binding domain on amylose and amylopectin (2007), Carbohydr. Polym., 67, 164-173.
[Wu 2021] Wu, J.; Ding, H.; Wang, T.; Tsai, Y.; Ting, H.; Chang, T. Improving aqueous solubility of natural antioxidant mangiferin through glycosylation by maltogenic amylase from Parageobacillus galactosidasius DSM 18751 (2021), Antioxidants (Basel), 10, 1817.
[Marecek 2021] Marecek, F.; Mller, M.S.; Svensson, B.; Janecek, S. A putative novel starch-binding domain revealed by in silico analysis of the N-terminal domain in bacterial amylomaltases from the family GH77 (2021), 3 Biotech, 11, 229.
[Leoni 2021] Leoni, C.; Gattulli, B.A.R.; Pesole, G.; Ceci, L.R.; Volpicella, M. Amylomaltases in extremophilic microorganisms (2021), Biomolecules, 11, 1335.
[Mehboob 2020] Mehboob, S.; Ahmad, N.; Munir, S.; Ali, R.; Younas, H.; Rashid, N. Gene cloning, expression enhancement in Escherichia coli and biochemical characterization of a highly thermostable amylomaltase from Pyrobaculum calidifontis (2020), Int. J. Biol. Macromol., 165, 645-653.
[Krusong 2022] Krusong, K.; Ismail, A.; Wangpaiboon, K.; Pongsawasdi, P. Production of large-ring cyclodextrins by amylomaltases (2022), Molecules, 27, 1446.